# CREB1
Organism: Homo sapiens

Complexes listed under this subunit:
ACT-CREB complex: CREB1, FHL5 [CORUM, Compleat; PMID 11046156]
LMO4-CREB complex: CREB1, LMO4 [CORUM, Compleat; PMID 16899735]
FHL3-CREB complex: CREB1, FHL3 [CORUM, Compleat; PMID 11046156]
bZIP transcription factor complex, ATF1-CREB1: CREB1, ATF1 [ComplexPortal, hu.MAP3; PMID 1655749, 20102225, 23661758, 14755292, 28186491, 12871976]